MNXR183832: reaction in the MetaNetX namespace

Reaction: octanoyl-CoA (MNXM1093479) + an [L-cysteine desulfurase] (MNXM6308) = S-octanoyl-L-cysteine residue (MNXM163744) + CoA (MNXM727276)
Mass and charge balanced.
Compounds:
- octanoyl-CoA (MNXM1093479; chebi:57386), C29H46N7O17P3S, charge -4, SMILES CCCCCCCC(=O)SCCNC(=O)CCNC(=O)[C@H](O)C(C)(C)COP(=O)([O-])OP(=O)([O-])OC[C@H]1O[C@@H](N2C=NC3=C2N=CN=C3N)[C@H](O)[C@@H]1OP(=O)([O-])[O-]
- an [L-cysteine desulfurase] (MNXM6308; metacycM:L-Cysteine-Desulfurases), C3H5NOS*2, charge 0, SMILES [*]N[C@@H](CS)C([*])=O
- S-octanoyl-L-cysteine residue (MNXM163744; chebi:133029), C11H19NO2S*2, charge 0, SMILES [*]N[C@@H](CSC(=O)CCCCCCC)C([*])=O
- CoA (MNXM727276; chebi:57287), C21H32N7O16P3S, charge -4, SMILES CC(C)(COP(=O)([O-])OP(=O)([O-])OC[C@H]1O[C@@H](N2C=NC3=C2N=CN=C3N)[C@H](O)[C@@H]1OP(=O)([O-])[O-])[C@@H](O)C(=O)NCCC(=O)NCCS

The same reaction in each source database:
- ModelSEED rxn41059: Octanoyl-CoA + L-Cysteine-Desulfurases = CoA + Octanoylated-PqsC
